Kinetic measurements of one enzymatic reaction
Aspergillus awamori: xylan 1,4-beta-xylosidase (EC 3.2.1.37).
  forward direction; rate law Michaelis-Menten; kcat/Km(2,5-Dinitrophenyl-beta-D-xylopyranoside) 5.68e+04 ± 1e+04 M^-1 s^-1, Km(2,5-Dinitrophenyl-beta-D-xylopyranoside) 0.00025 ± 2e-05 M, pKa 5.15, kcat 14.2 ± 1.5 s^-1
Geobacillus stearothermophilus: xylan 1,4-beta-xylosidase (EC 3.2.1.37), xynB (Q9ZFM2). Source: Biochemical characterization and identification of the catalytic residues of a family 43 beta-D-xylosidase from Geobacillus stearothermophilus T-6 (PMID 15628881).
  forward direction; recombinant; pH 7, 40 °C; kcat/Km(2,5-Dinitrophenyl-beta-D-xylopyranoside) 4000 M^-1 s^-1, Km(2,5-Dinitrophenyl-beta-D-xylopyranoside) 0.0063 M, kcat 25 s^-1
  forward direction

Reaction: H2O + 2,5-Dinitrophenyl-beta-D-xylopyranoside <-> beta-D-Xylose + 2,5-Dinitrophenol (SABIO-RK)